One subsystem of Taffi2014 - Extension of metabolic reconstruction of Pseudomonas putida KT2440 with aerobic pathway of PCBs degradation (BioModels MODEL1407250000), a genome-scale metabolic model of Pseudomonas putida: 32 reactions and 36 genes.

1. 3-oxoadipate MFS transporter
   3-Oxoadipate [periplasm] + H+ [periplasm] <=> 3-Oxoadipate [cytoplasm] + H+ [cytoplasm]
   Genes: PP_1378
   Evidence: PMID 10629168

2. 3-oxoadipate CoA-transferase, EC 2.8.3.6
   3-Oxoadipate + Succinyl-CoA => 3-Oxoadipyl-CoA + Succinate  (cytoplasm)
   Genes: PP_3951 and PP_3952
   Evidence: PMID 11741862, 11741863, 17259607

3. 3-oxoadipyl-CoA thiolase, EC 2.3.1.174
   CoA + 3-Oxoadipyl-CoA => Acetyl-CoA + Succinyl-CoA  (cytoplasm)
   Genes: (PP_3280) or (PP_1377)
   Evidence: PMID 11741862, 11741863, 17259607

4. Protocatechuate outher membrane transport
   3,4-Dihydroxybenzoate [extracellular] <=> 3,4-Dihydroxybenzoate [periplasm]
   Genes: PP_1382

5. 3,4-dihidroxy benzoate reversible trasporter via proton symport.
   3,4-Dihydroxybenzoate [periplasm] + H+ [periplasm] <=> 3,4-Dihydroxybenzoate [cytoplasm] + H+ [cytoplasm]
   Genes: PP_1376
   Evidence: PMID 9260946

6. protocatechuate 3,4-dioxygenase, EC 1.13.11.3
   3,4-Dihydroxybenzoate + O2 => cis,cis-Butadiene-1,2,4-tricarboxylate + 2 H+  (cytoplasm)
   Genes: PP_4655 and PP_4656
   Evidence: PMID 10049847

7. 3-carboxy-cis,cis-muconate cycloisomerase, EC 5.5.1.2
   cis,cis-Butadiene-1,2,4-tricarboxylate + H+ => 4-Carboxymuconolactone  (cytoplasm)
   Genes: PP_1379
   Evidence: PMID 11741863, 17259607, 5916392

8. 4-carboxymuconolactone decarboxylase, EC 4.1.1.44
   4-Carboxymuconolactone + H+ => 5-Oxo-4,5-dihydrofuran-2-acetate + CO2  (cytoplasm)
   Genes: PP_1381
   Evidence: PMID 11741863, 17259607, 5916392

9. mucolactone isomerase, EC 5.3.3.4
   mucolactone <=> 5-Oxo-4,5-dihydrofuran-2-acetate  (cytoplasm)
   Genes: PP_3714
   Evidence: PMID 8905091

10. 3-oxoadipate enol-lactone hydrolase, EC 3.1.1.24
   5-Oxo-4,5-dihydrofuran-2-acetate + H2O => 3-Oxoadipate + H+  (cytoplasm)
   Genes: PP_1380
   Evidence: PMID 11741863, 17259607, 5916392

11. feruloyl coenzyme A synthetase (AMP-forming), EC 6.2.1.12
   trans-4-Hydroxycinnamate + ATP + CoA => 4-Coumaroyl-CoA + AMP + Diphosphate  (cytoplasm)
   Genes: PP_3356
   Evidence: PMID 12764569

12. Enoyl-CoA hydratase/aldolase
   4-Coumaroyl-CoA + H2O => 4-Hydroxybenzaldehyde + Acetyl-CoA  (cytoplasm)
   Genes: PP_3358
   Evidence: PMID 12764569, 9611814

13. vanillin:NAD oxidoreductase (4hbald), EC 1.2.1.67
   4-Hydroxybenzaldehyde + H2O + NAD+ => 4-Hydroxybenzoate + 2 H+ + NADH  (cytoplasm)
   Genes: PP_3357
   Evidence: PMID 12764569, 9611814

14. 4-hydroxybenzoate,NADPH:oxygen oxidoreductase (3-hydroxylating), EC 1.14.13.2
   4-Hydroxybenzoate + H+ + NADPH + O2 => 3,4-Dihydroxybenzoate + H2O + NADP+  (cytoplasm)
   Genes: PP_3537
   Evidence: PMID 9260946

15. 4-hydroxy benzoate reversible transport via proton symport (periplasm)
   4-Hydroxybenzoate [periplasm] + H+ [periplasm] <=> 4-Hydroxybenzoate [cytoplasm] + H+ [cytoplasm]
   Genes: PP_1376
   Evidence: PMID 9260946

16. Benzoate transport via diffusion (extracellular to periplasm)
   Benzoate [extracellular] <=> Benzoate [periplasm]
   Genes: PP_3168
   Evidence: PMID 11053377

17. Benzoate proton symport periplasm
   Benzoate [periplasm] + H+ [periplasm] <=> Benzoate [cytoplasm] + H+ [cytoplasm]
   Genes: (PP_1188) or (PP_3165)
   Evidence: PMID 14659885, 11053377

18. benzoate 1,2-dioxygenase, EC 1.14.12.10
   Benzoate + H+ + NADH + O2 => cis-1,2-Dihydroxycyclohexa-3,5-diene-1-carboxylate + NAD+  (cytoplasm)
   Genes: (pWW0_102) and (pWW0_101) and (pWW0_100) or (PP_3162 and PP_3161 and PP_3163)
   Evidence: PMID 8905091

19. 1,2-dihydrodihydroxybenzoate dehydrogenase, EC 1.3.1.25
   cis-1,2-Dihydroxycyclohexa-3,5-diene-1-carboxylate + NAD+ => Catechol + CO2 + NADH  (cytoplasm)
   Genes: (PP_3164) or (pWW0_099)
   Evidence: PMID 8905091

20. catechol 1,2-dioxygenase;, EC 1.13.11.1
   Catechol + O2 => cis,cis-Muconate + 2 H+  (cytoplasm)
   Genes: (PP_3166) or (PP_3713)
   Evidence: PMID 8905091

21. muconate cycloisomerase, EC 5.5.1.1
   cis,cis-Muconate + H+ <=> mucolactone  (cytoplasm)
   Genes: PP_3715
   Evidence: PMID 8905091

22. feruloyl coenzyme A synthetase (AMP forming), EC 6.2.1.12
   3,4-Dihydroxy-trans-cinnamate + ATP + CoA => AMP + Caffeoyl-CoA + Diphosphate  (cytoplasm)
   Genes: PP_3356
   Evidence: PMID 12764569

23. Enoyl-CoA hydratase/aldolase
   Caffeoyl-CoA + H2O => 3,4-dihydroxybenzaldehyde + Acetyl-CoA  (cytoplasm)
   Genes: PP_3358
   Evidence: PMID 12764569, 9611814

24. Vanillin: NAD oxidoreductase (34dhbald), EC 1.2.1.67
   3,4-dihydroxybenzaldehyde + H2O + NAD+ => 3,4-Dihydroxybenzoate + 2 H+ + NADH  (cytoplasm)
   Genes: PP_3357
   Evidence: PMID 12764569, 9611814

25. coniferyl-alcohol dehydrogenase
   Coniferol + NAD+ => Coniferyl aldehyde + H+ + NADH  (cytoplasm)
   Evidence: PMID 12764569, 9721273, 10543794

26. coniferyl aldehyde dehydrogenase, EC 1.2.1.68
   Coniferyl aldehyde + H2O + NAD+ => Ferulate + 2 H+ + NADH  (cytoplasm)
   Genes: PP_5120
   Evidence: PMID 12764569, 9721273, 10543794

27. feruloyl coenzyme A synthetase (AMP forming), EC 6.2.1.12
   ATP + CoA + Ferulate => AMP + Feruloyl-CoA + Diphosphate  (cytoplasm)
   Genes: PP_3356
   Evidence: PMID 12764569

28. enoyl-coa hydratase/aldolase, EC 4.1.2.41
   Feruloyl-CoA + H2O => Acetyl-CoA + Vanillin  (cytoplasm)
   Genes: PP_3358
   Evidence: PMID 12764569, 9611814

29. Vanillin:NAD oxidoreductase, EC 1.2.1.67
   H2O + NAD+ + Vanillin => 2 H+ + NADH + Vanillate  (cytoplasm)
   Genes: PP_3357
   Evidence: PMID 12764569, 9611814

30. vanillate:oxygen oxidoreductase (demethylating), EC 1.14.13.82
   H+ + NADH + O2 + Vanillate => 3,4-Dihydroxybenzoate + Formaldehyde + H2O + NAD+  (cytoplasm)
   Genes: PP_3737 and PP_3736
   Evidence: PMID 12764569, 9098058

31. dehydroshikimate dehydratase, EC 4.2.1.118
   3-Dehydroshikimate => 3,4-Dihydroxybenzoate + H2O  (cytoplasm)
   Genes: PP_2554

32. quinate dehydrogenase (pyrroloquinoline-quinone), EC 1.1.99.25
   Pyrroloquinoline-quinone + Quinate => 3-Dehydroquinate + Reduced pyrroloquinoline-quinone  (cytoplasm)
   Genes: PP_3569

Subsystem: B-Ketoadipate pathway